GMH1 (SGD:S000001738)
Organism: Saccharomyces cerevisiae S288C
Type: Gene Ontology causal activity model

Annotated activities:
- GMH1 acts in vesicle-mediated transport [physical interaction: PMID 12808035]
- GMH1 has no recorded molecular function [no data found: GO_REF:0000015]
Other statements:
- GMH1 (located in Golgi membrane) [direct assay: PMID 12808035]